The potential non-genomic P4 action in colorectal cancer
New Insights on the Progesterone (P4) and PGRMC1/NENF Complex Interactions in Colorectal Cancer Progression. Joanna Kamińska, et al. Cancers (Basel). 2023 Oct;15(20). PMC10605590, F7

Schematic overview of the potential non-genomic P4 action in colorectal cancer. P4 may initiate rapid non-classical signaling through the complex of PGRMC1 and NENF, leading to increased proliferation and invasion of colorectal cancer cells. However, P4 cannot activate the classical genomic signaling pathway due to weak PGR expression in colorectal cancer cells (arrow: ↓PGR—weak PGR expression). P4 or NENF may significantly increase the release of IL-8 by colorectal cancer cells (arrow: ↑IL-8—increased release of IL-8). P4 significantly up-regulates mPRα and mPRγ expression in colorectal cancer cells (arrow: ↑mPR-α, ↑mPR-γ—increased expression of mPR-α and mPR-γ). NENF, neuron-derived neurotrophic factor; P4, progesterone; PGR, nuclear progesterone receptor; and PGRMC1, progesterone receptor membrane component 1.

Possible Homo sapiens genes, matched automatically to the figure's text: NENF, PGRMC2, PGR, SERBP1, CXCR1
